Wasp Venoms
Pieris rapae, Comparative Toxicogenomics Database, MeSH D014862

Wasp Venoms results in decreased activity of protein:
- PPO (PMID 21265042)
